# D3 receptor
Class: G protein-coupled receptor
Family: Dopamine receptors
Genes: human DRD3; mouse Drd3; rat Drd3

Ligands:
Endogenous: dopamine (agonist, full agonist; pKi 6.4-7.3; human; PMID 8301582, 7756621, 7576010, 1975644)
Approved drug: apomorphine (agonist, partial agonist; pKi 6.1-7.6; human; PMID 12388666, 8301582, 7756621, 7576010, 1354163)
Approved drug: apomorphine (agonist, partial agonist; pKi 7.7; rat; PMID 1975644)
Approved drug: bromocriptine (agonist, full agonist; pKi 7.1; rat; PMID 1975644)
Approved drug: bromocriptine (agonist, partial agonist; pKi 7.1-8.2; human; PMID 12388666, 8301582, 7756621)
Approved drug: cabergoline (agonist, partial agonist; pKi 9.1; human; PMID 12388666)
Approved drug: cariprazine (agonist, partial agonist; pKi 10.1; human; PMID 20093397)
Approved drug: lisuride (agonist, partial agonist; pKi 9.6; human; PMID 12388666)
Approved drug: pergolide (agonist, partial agonist; pKi 8.3; human; PMID 12388666, 1354163)
Approved drug: pramipexole (agonist, full agonist; pKi 8.4-8.7; human; PMID 7756621, 7664822)
Approved drug: ropinirole (agonist; pKi 7.7; human; PMID 9057850)
Approved drug: rotigotine (agonist; pKi 8.4; human; PMID 12086487)
Approved drug: terguride (agonist, partial agonist; pKi 9.0; human; PMID 12388666)
Approved drug: vilazodone (agonist; pIC50 7.2; human; PMID 15341484)
Approved drug: (-)-sulpiride (antagonist; pKi 6.7-7.7; human; PMID 8301582, 1354163, 8301592)
Approved drug: amisulpride (antagonist; pKi 7.4; rat; PMID 1975644)
Approved drug: chlorpromazine (antagonist; pKi 7.2; rat; PMID 1975644)
Approved drug: chlorpromazine (antagonist; pKi 7.2-7.5; human; PMID 8301582, 1354163)
Approved drug: chlorprothixene (antagonist; pKi 8.3; human; PMID 19091563)
Approved drug: clozapine (antagonist; pKi 5.7; rat; PMID 1975644)
Approved drug: clozapine (antagonist; pKi 5.2-6.3; human; PMID 8301582, 1354163)
Approved drug: domperidone (antagonist; pKi 7.0; rat; PMID 1975644)
Approved drug: domperidone (antagonist; pKi 7.1-7.6; human; PMID 8301582, 1354163)
Approved drug: flupentixol (antagonist; pKi 9.0; human; PMID 8301582)
Approved drug: haloperidol (antagonist, family selective; pKi 7.5-8.6; human; PMID 8301582, 1354163, 7862709, 18308814)
Approved drug: haloperidol (antagonist; pKi 7.0; rat; PMID 1975644)
Approved drug: loxapine (antagonist, non-selective; pKi 7.7; human)
Approved drug: mesoridazine (antagonist; pKi 7.6; human; PMID 15357957)
Approved drug: perospirone (antagonist; pKi 9.6; human; PMID 1354163)
Approved drug: pimozide (antagonist; pKi 7.4; rat; PMID 1975644)
Approved drug: pimozide (antagonist; pKi 7.0-8.6; human; PMID 8301582, 1354163)
Approved drug: prochlorperazine (antagonist; pKi 8.4; human)
Approved drug: promazine (antagonist; pKi 6.8; human; PMID 16135699)
Approved drug: risperidone (antagonist; pKi 7.0; human; PMID 7473180)
Approved drug: sertindole (antagonist; pKi 8.0-8.8; human; PMID 8935801, 9430133)
Approved drug: sulpiride (antagonist; pKi 6.8-7.8; human; PMID 7576010)
Approved drug: zotepine (antagonist; pKi 8.2; human; PMID 8935801)
(-)-N-porphynorapomorphine (agonist, full agonist; pKi 8.4-8.7; human; PMID 8301582, 7756621)
7-OH-DPAT (agonist, full agonist; pKi 7.1-8.4; human; PMID 8301582, 7756621, 7907989, 7576010, 7990123)
7-trans-OH-PIPAT (agonist, full agonist; pKi 7.7; human; PMID 7990123)
BP 897 (agonist, partial agonist; pKi 9.0; human; PMID 10432116)
HS665 (agonist; pKi 6.6; human; PMID 23134120)
PD 128907 (agonist, full agonist, selective; pKi 7.6-7.7; human; PMID 7756621, 8531103)
PF-592379 (agonist; pIC50 6.7; human; PMID 22470105)
[3H]7-OH-DPAT (agonist; pKd 9.6; human; PMID 7759603)
[3H]7-OH-DPAT (agonist; pKd 9.1; rat; PMID 1518841)
[3H]PD128907 (agonist; pKd 9.0; human; PMID 7674830)
compound 3 [PMID: 23134120] (agonist; pKi 6.8; human; PMID 23134120)
piribedil (agonist, partial agonist; pKi 6.6; human; PMID 12388666)
quinelorane (agonist, full agonist; pKi 7.2-7.4; human; PMID 1354163, 7473180)
quinpirole (agonist, full agonist; pKi 7.3-7.8; rat; PMID 7576010, 1975644)
quinpirole (agonist, full agonist, family selective; pKi 6.4-8.0; human; PMID 7756621, 7576010, 1354163, 1975644, 7664822, 7473180, 1840645, 8967990)
roxindole (agonist, partial agonist; pKi 8.9; human; PMID 12388666)
SB269652 (allosteric modulator, negative, selective; pKi 9.0; human; PMID 25583363)
(+)-AJ76 (antagonist; pKi 5.9-6.2; human; PMID 1354163, 7473180)
(+)-AJ76 (antagonist; pKi 6.0; rat; PMID 1975644)
(+)-S-14297 (antagonist, selective; pKi 6.9-7.9; human; PMID 7473180, 7988633)
(+)-UH232 (antagonist; pKi 7.0; rat; PMID 1975644)
(+)-UH232 (antagonist; pKi 7.0-7.4; human; PMID 8301582, 1975644)
(+)-butaclamol (antagonist; pKi 7.3-7.5; rat; PMID 7576010)
(+)-butaclamol (antagonist; pKi 6.7-8.0; human; PMID 8301582, 8531103, 8301592)
(+)-sulpiride (antagonist; pKi 6.4; rat; PMID 1975644)
(+)-sulpiride (antagonist; pKi 8.1; human; PMID 8099194)
trans-flupenthixol (antagonist; pKi 6.5; human; PMID 8301582)
NGB 2904 (antagonist, selective; pKi 8.8; human; PMID 17627675)
PG01037 (antagonist, selective; pKi 9.2; human; PMID 17672446)
R-VK4-40 (antagonist; pKi 9.5; human; PMID 30974107)
S33084 (antagonist, selective; pKi 9.6; human; PMID 10869410)
SB 277011-A (antagonist, selective; pKi 8.0; human; PMID 10945872)
[3H]nemonapride (antagonist; pKd 10.3; human; PMID 14535946)
[3H]spiperone (antagonist; pKd 9.9; rat; PMID 20122961, 10882389)
eticlopride (antagonist; pKi 8.8; human; PMID 7907989, 8301592)
nafadotride (antagonist, selective; pKi 9.5; human; PMID 8531087)
nemonapride (antagonist; pKi 9.2-9.3; human; PMID 7907989, 8301592)
raclopride (antagonist; pKi 7.5; rat; PMID 1975644)
raclopride (antagonist; pKi 7.9; human; PMID 7473180)
spiperone (antagonist; pKi 9.2; human; PMID 1975644)